coagulin-L
Mus musculus, Comparative Toxicogenomics Database, MeSH C000593591

Interactions in context:
- coagulin-L inhibits the reaction [Lipopolysaccharides results in increased expression of CCL2 protein] (PMID 27568862)
- coagulin-L inhibits the reaction [Lipopolysaccharides results in increased expression of CCL3 protein] (PMID 27568862)
- coagulin-L inhibits the reaction [Lipopolysaccharides results in increased expression of CSF2 protein] (PMID 27568862)
- coagulin-L inhibits the reaction [Lipopolysaccharides results in increased expression of CXCL1 protein] (PMID 27568862)
- coagulin-L inhibits the reaction [Lipopolysaccharides results in increased expression of CXCL10 protein] (PMID 27568862)
- coagulin-L inhibits the reaction [Lipopolysaccharides results in increased expression of CXCL9 protein] (PMID 27568862)
- coagulin-L inhibits the reaction [Lipopolysaccharides results in increased expression of CYBB mRNA] (PMID 27568862)
- coagulin-L inhibits the reaction [Lipopolysaccharides results in increased expression of FGF2 protein] (PMID 27568862)
- coagulin-L inhibits the reaction [Lipopolysaccharides results in increased expression of IFNG protein] (PMID 27568862)
- coagulin-L inhibits the reaction [Lipopolysaccharides results in increased expression of IL10 protein] (PMID 27568862)
- coagulin-L inhibits the reaction [Lipopolysaccharides results in increased expression of IL12B protein] (PMID 27568862)
- coagulin-L inhibits the reaction [Lipopolysaccharides results in increased expression of IL13 protein] (PMID 27568862)
- coagulin-L inhibits the reaction [Lipopolysaccharides results in increased expression of IL1A protein] (PMID 27568862)
- coagulin-L inhibits the reaction [Lipopolysaccharides results in increased expression of IL1B protein] (PMID 27568862)
- coagulin-L inhibits the reaction [Lipopolysaccharides results in increased secretion of IL1B protein] (PMID 27568862)
- coagulin-L inhibits the reaction [Lipopolysaccharides results in increased expression of IL2 protein] (PMID 27568862)
- coagulin-L inhibits the reaction [Lipopolysaccharides results in increased expression of IL4 protein] (PMID 27568862)
- coagulin-L inhibits the reaction [Lipopolysaccharides results in increased expression of IL5 protein] (PMID 27568862)
- coagulin-L inhibits the reaction [Lipopolysaccharides results in increased expression of IL6 protein] (PMID 27568862)
- coagulin-L inhibits the reaction [Lipopolysaccharides results in increased secretion of IL6 protein] (PMID 27568862)
- coagulin-L inhibits the reaction [Lipopolysaccharides results in increased phosphorylation of MAPK1 protein] (PMID 27568862)
- coagulin-L inhibits the reaction [Lipopolysaccharides results in increased phosphorylation of MAPK3 protein] (PMID 27568862)
- coagulin-L inhibits the reaction [Lipopolysaccharides results in increased phosphorylation of MAPK8 protein] (PMID 27568862)
- coagulin-L inhibits the reaction [Lipopolysaccharides results in increased phosphorylation of MAPK9 protein] (PMID 27568862)
- coagulin-L inhibits the reaction [Lipopolysaccharides results in increased degradation of NFKBIA protein] (PMID 27568862)
- coagulin-L inhibits the reaction [Lipopolysaccharides results in increased expression of NOS2 mRNA] (PMID 27568862)
- coagulin-L inhibits the reaction [Lipopolysaccharides results in increased expression of NOX4 mRNA] (PMID 27568862)
- coagulin-L inhibits the reaction [Lipopolysaccharides results in increased expression of TLR4 protein] (PMID 27568862)
- coagulin-L inhibits the reaction [Lipopolysaccharides results in increased expression of TNF protein] (PMID 27568862)
- coagulin-L inhibits the reaction [Lipopolysaccharides results in increased secretion of TNF protein] (PMID 27568862)

Effects on cell and tissue processes:
- coagulin-L inhibits the reaction [Lipopolysaccharides results in increased DNA modification], in Liver (PMID 27568862)
- coagulin-L inhibits the reaction [[Lipopolysaccharides results in increased DNA modification] which results in increased abundance of 8-Hydroxy-2'-Deoxyguanosine], in Liver (PMID 27568862)
- coagulin-L inhibits the reaction [Lipopolysaccharides results in increased lipid oxidation], in Plasma (PMID 27568862)
- coagulin-L inhibits the reaction [Lipopolysaccharides results in increased lipid oxidation], in Liver (PMID 27568862)
- coagulin-L inhibits the reaction [[Lipopolysaccharides results in increased lipid oxidation] which results in increased abundance of 8-epi-prostaglandin F2alpha], in Plasma (PMID 27568862)
- coagulin-L inhibits the reaction [[Lipopolysaccharides results in increased lipid oxidation] which results in increased abundance of Lipid Peroxides], in Liver (PMID 27568862)
- coagulin-L inhibits the reaction [Lipopolysaccharides results in increased positive regulation of nitric oxide biosynthetic process], in Macrophages, Cell Line (PMID 27568862)
- coagulin-L inhibits the reaction [Lipopolysaccharides results in increased positive regulation of nitric oxide biosynthetic process], in Plasma (PMID 27568862)
- coagulin-L inhibits the reaction [Lipopolysaccharides results in increased positive regulation of p38MAPK cascade], in Aorta (PMID 27568862)
- coagulin-L inhibits the reaction [Lipopolysaccharides results in increased positive regulation of p38MAPK cascade], in Macrophages, Cell Line (PMID 27568862)
- coagulin-L inhibits the reaction [Lipopolysaccharides results in increased positive regulation of reactive oxygen species biosynthetic process], in Macrophages, Cell Line, Mitochondria (PMID 27568862)
- coagulin-L inhibits the reaction [Lipopolysaccharides results in increased positive regulation of toll-like receptor 4 signaling pathway], in Macrophages, Cell Line (PMID 27568862)
- coagulin-L inhibits the reaction [Lipopolysaccharides inhibits the reaction [Acetylcholine inhibits the reaction [Phenylephrine results in increased positive regulation of vasoconstriction]]], in Aorta (PMID 27568862)
- coagulin-L inhibits the reaction [Lipopolysaccharides results in increased protein oxidation], in Plasma (PMID 27568862)
- coagulin-L inhibits the reaction [Lipopolysaccharides results in decreased response to acetylcholine], in Aorta (PMID 27568862)
